Drug: Capuride (USAN/INN)
KEGG drug D03377
Also called: Pacinox (TN)

Properties
  Formula: C9H18N2O2
  Exact mass: 186.1368
  Mol weight: 186.25

Efficacy
  Sedative-hypnotic

Cross-references
  CAS: 5579-13-5
  PubChem: 17397524
  LigandBox: D03377
  NIKKAJI: J9.553B
